Cinnarizine H1-Antihistamine Action
Source: PathBank, through Pathway Commons. Organism: Homo sapiens.
The pairs below are inferred automatically from reactions and complexes. Any citations are for those, not for the pair itself.

Relations between its molecules:
histamine affects HRH1 [PMID 2419744, 11238657, 12147327, 16354729, 18360087, 23333628].
1-phosphatidyl-1D-myo-inositol 4,5-bisphosphate is consumed under control of PLCB1 [PMID 11672421, 11752597, 15219998, 15343367, 17376402].
1-phosphatidyl-1D-myo-inositol 4,5-bisphosphate is used to produce 1D-myo-inositol 1,4,5-trisphosphate [PMID 7486687, 10579907, 11399424, 11672421, 11752597, 13678960 and 5 more]; 1,2-diacyl-sn-glycerol.
PLCB1 controls production of 1D-myo-inositol 1,4,5-trisphosphate [PMID 1319997, 1328213, 1708307, 2558572, 3144974, 7683662 and 35 more]; 1,2-diacyl-sn-glycerol [PMID 1333955, 1374290, 1376928, 1599430, 1644792, 1705565 and 20 more].
ITPR1 controls transport of the chemical calcium(2+) [PMID 1693919, 11413485, 12471263, 15545263, 16920709, 17429043 and 5 more].
Found in complexes with one another: GNAQ, GNB1, GNG2, HRH1 [PMID 7972043, 9238069, 10518015, 15004227, 15782186, 16099817 and 3 more].
GNAQ interacts with PLCB1 [PMID 11753430, 12193606, 16754659].
NFKB1 interacts with PRKCB.

Genes (8): GNAQ, GNB1, GNG2, HRH1, ITPR1, NFKB1, PLCB1, PRKCB
Small molecules (5): 1,2-diacyl-sn-glycerol; 1-phosphatidyl-1D-myo-inositol 4,5-bisphosphate; 1D-myo-inositol 1,4,5-trisphosphate; calcium(2+); histamine